Lipoprotein biosynthesis (diacylglyceryl transfer) in Prochlorococcus marinus (strain MIT 9312)

Class: Protein modification

Member: Phosphatidylglycerol--prolipoprotein diacylglyceryl transferase, gene lgt (PMT9312_0460), UniProt Q31C74, EC 2.5.1.145
  L-cysteinyl-[prolipoprotein] + a 1,2-diacyl-sn-glycero-3-phospho-(1'-sn-glycerol) = an S-1,2-diacyl-sn-glyceryl-L-cysteinyl-[prolipoprotein] + sn-glycerol 1-phosphate + H(+) [RHEA:56712]
  Location: Cell inner membrane; Multi-pass membrane protein
  Evidence for the pathway: by sequence model
